Secreted IgM: New Tricks for an Old Molecule
Secreted IgM: New Tricks for an Old Molecule. Rebecca Blandino, et al. J Leukoc Biol. ;106(5):1021-1034. PMC6803036, F2

(1A). Marginal zone splenic B cells capture sIgM-antigen/complement C3 complexes and (B) migrates into the B cell follicle where it transfers the complexes onto CR1/2 expressed by follicular dendritic cells (FDCs), where (C) the FDC presents antigen to germinal cell B cells in support of T-dependent antibody production. (2) sIgM strongly supports IgG response development by additional but poorly understood processes. (3) Antigen opsonization by sIgM via complement C1q-mediated uptake by macrophages. This process can also be mediated by mannose-binding lectin (not shown). (4) Pathogen neutralization to blocking pathogen entry or inducing pathogen aggregations. Natural IgM is polyreactive and recognizes conserved antigens, such as phosphorylcholine (PC) present in the cell walls of Streptococcus pneumoniae as well as on dead or dying mammalian host cells. (5) sIgM can recruit complement components to initiate the classical pathway of complement activation, eventually leading to the formation of the Membrane Attack Complex (MAC) that can result in lysis of the pathogen. (6) Although the mechanisms are incompletely resolved, sIgM prevents autoimmune antibody formation through multiple mechanisms, including effecting central tolerance induction in the bone marrow and through the removal of DAMPS, such as dead and dying cell debris. (7) The absence of sIgM causes changes in V-gene usage encoding increased self-reactivity.

Text mining of the figure suggests these Homo sapiens genes: PC, C3, GC, BCR, PREB, ELL
